# Mitogen-activated protein kinase kinase kinase 7 (gene MAP3K7, UniProt A2VDU3, BMDBP00474)

Organism: Bos taurus
Type: enzyme
EC: 2.7.11.25
General function: Involved in ATP binding
Specific function: Serine/threonine kinase which acts as an essential component of the MAP kinase signal transduction pathway. Plays an important role in the cascades of cellular responses evoked by changes in the environment. Mediates signal transduction of TRAF6, various cytokines including interleukin-1 (IL-1), transforming growth factor-beta (TGFB), TGFB-related factors like BMP2 and BMP4, toll-like receptors (TLR), tumor necrosis factor receptor CD40 and B-cell receptor (BCR). Ceramides are also able to activate MAP3K7/TAK1. Once activated, acts as an upstream activator of the MKK/JNK signal transduction cascade and the p38 MAPK signal transduction cascade through the phosphorylation and activation of several MAP kinase kinases like MAP2K1/MEK1, MAP2K3/MKK3, MAP2K6/MKK6 and MAP2K7/MKK7. These MAP2Ks in turn activate p38 MAPKs, c-jun N-terminal kinases (JNKs) and I-kappa-B kinase complex (IKK). Both p38 MAPK and JNK pathways control the transcription factors activator protein-1 (AP-1), while nuclear factor-kappa B is activated by IKK. MAP3K7 activates also IKBKB and MAPK8/JNK1 in response to TRAF6 signaling and mediates BMP2-induced apoptosis. In osmotic stress signaling, plays a major role in the activation of MAPK8/JNK1, but not that of NF-kappa-B (By similarity). Promotes TRIM5 capsid-specific restriction activity (By similarity).

## Associated metabolites
Magnesium; ADP

## Pathways
FAS signaling pathway ( CD95 ) (SMP0120939); NF-kB Signaling Pathway (SMP0120926); Toll-Like Receptor Pathway 1 (SMP0120931); Toll-Like Receptor Pathway 2 (SMP0120937)